Transport, fatty acids in an organism that the file does not name
Subsystem of OptFlux repository model iLB1027, a genome-scale metabolic model of an organism that the file does not name. It holds 18 reactions and 1 gene.
The model file names no subsystems; reactions are grouped by the subsystem or pathway that their identifiers have in BiGG, VMH, KEGG or MetaCyc, so a group may be only a fragment of its pathway.

reaction | equation | compartment | EC | gene rule | PMID
(9Z,12Z)-hexadecadienoyl-l-carnitine:carnitine antiport (Cytosol to mitochondira) | L-Carnitine [mitochondrion] + (9Z,12Z)-hexadecadienoyl-l-carnitine [cytoplasm] => (9Z,12Z)-hexadecadienoyl-l-carnitine [mitochondrion] + L-Carnitine [cytoplasm] | several | - | - | -
Octanoyl-l-carnitine:carnitine antiport (Peroxisome to cytosol) | L-octanoylcarnitine [peroxisome] + L-Carnitine [cytoplasm] => L-Carnitine [peroxisome] + L-octanoylcarnitine [cytoplasm] | several | - | - | -
Octanoyl-l-carnitine:carnitine antiport (Cytosol to mitochondira) | L-Carnitine [mitochondrion] + L-octanoylcarnitine [cytoplasm] => L-octanoylcarnitine [mitochondrion] + L-Carnitine [cytoplasm] | several | - | - | -
5Z-octenoyl-l-carnitine:carnitine antiport (Peroxisome to cytosol) | (5Z)-octenoyl-l-carnitine [peroxisome] + L-Carnitine [cytoplasm] => (5Z)-octenoyl-l-carnitine [cytoplasm] + L-Carnitine [peroxisome] | several | - | - | -
5Z-octenoyl-l-carnitine:carnitine antiport (Cytosol to mitochondira) | L-Carnitine [mitochondrion] + (5Z)-octenoyl-l-carnitine [cytoplasm] => (5Z)-octenoyl-l-carnitine [mitochondrion] + L-Carnitine [cytoplasm] | several | - | - | -
Fatty acid transport (22:0) (Cytosol to peroxisome; ATP dependent) | ATP [cytoplasm] + Docosanoate (C22:0) [cytoplasm] + H2O [cytoplasm] => ADP [cytoplasm] + H+ [cytoplasm] + Phosphate [cytoplasm] + Docosanoate (C22:0) [peroxisome] | several | - | G_302726 | -
(6Z,9Z,12Z,15Z)-hexadecatetrenoyl-l-carnitine:carnitine antiport (Cytosol to mitochondira) | (6Z,9Z,12Z,15Z)-hexadecatetrenoyl-l-carnitine [cytoplasm] + L-Carnitine [mitochondrion] => (6Z,9Z,12Z,15Z)-hexadecatetrenoyl-l-carnitine [mitochondrion] + L-Carnitine [cytoplasm] | several | - | - | -
Fatty acid transport (22:6(4Z,7Z,10Z,13Z,16Z,19Z)) (Cytosol to peroxisome; ATP dependent) | ATP [cytoplasm] + (4Z,7Z,10Z,13Z,16Z,19Z)-docosahexaenoate [cytoplasm] + H2O [cytoplasm] => ADP [cytoplasm] + H+ [cytoplasm] + Phosphate [cytoplasm] + (4Z,7Z,10Z,13Z,16Z,19Z)-docosahexaenoate [peroxisome] | several | - | G_302726 | -
Fatty acid transport,C16:2(9Z,12Z) (Plastid to cytosol) | (9Z,12Z)-hexadecadienoate (C16:2) [chloroplast] <=> (9Z,12Z)-hexadecadienoate [cytoplasm] | several | - | - | -
Fatty acid transport,C14:0 (Plastid to cytosol) | Tetradecanoate (C14:0) [chloroplast] => Tetradecanoate (C14:0) [cytoplasm] | several | - | - | -
Fatty acid transport (24:0) (Cytosol to peroxisome; ATP dependent) | ATP [cytoplasm] + Tetracosanoate (C24:0) [cytoplasm] + H2O [cytoplasm] => Tetracosanoate (C24:0) [peroxisome] + ADP [cytoplasm] + H+ [cytoplasm] + Phosphate [cytoplasm] | several | - | G_302726 | -
Fatty acid transport (20:0) (Cytosol to peroxisome; ATP dependent) | ATP [cytoplasm] + Eicosanoate (C20:0) [cytoplasm] + H2O [cytoplasm] => Eicosanoate (C20:0) [peroxisome] + ADP [cytoplasm] + H+ [cytoplasm] + Phosphate [cytoplasm] | several | - | G_302726 | -
(6Z,9Z,12Z)-hexadecatrienoyl-l-carnitine:carnitine antiport (Cytosol to mitochondira) | L-Carnitine [mitochondrion] + (6Z,9Z,12Z)-hexadecatrienoyl-l-carnitine [cytoplasm] => (6Z,9Z,12Z)-hexadecatrienoyl-l-carnitine [mitochondrion] + L-Carnitine [cytoplasm] | several | - | - | -
Fatty acid transport,C20:5(5Z,8Z,11Z,14Z,17Z) (Plastid to cytosol) | (5Z,8Z,11Z,14Z,17Z)-eicosapentaenoic acid [chloroplast] => (5Z,8Z,11Z,14Z,17Z)-eicosapentaenoic acid [cytoplasm] | several | - | - | -
Fatty acid transport (20:5(5Z,8Z,11Z,14Z,17Z)) (Cytosol to peroxisome; ATP dependent) | ATP [cytoplasm] + (5Z,8Z,11Z,14Z,17Z)-eicosapentaenoic acid [cytoplasm] + H2O [cytoplasm] => ADP [cytoplasm] + H+ [cytoplasm] + Phosphate [cytoplasm] + (5Z,8Z,11Z,14Z,17Z)-eicosapentaenoic acid [peroxisome] | several | - | G_302726 | -
Fatty acid transport,C16:4(6Z,9Z,12Z,15Z) (Plastid to cytosol) | (6Z,9Z,12Z,15Z)-hexadecatetraenoate (C16:4) [chloroplast] => (6Z,9Z,12Z,15Z)- hexadecatetraenoate (C16:4) [cytoplasm] | several | - | - | -
(9Z,12Z,15Z)-octadecatrienoyl-l-carnitine:carnitine antiport (Cytosol to mitochondira) | (9Z,12Z,15Z)-octadecatrienoyl-l-carnitine [cytoplasm] + L-Carnitine [mitochondrion] => (9Z,12Z,15Z)-octadecatrienoyl-l-carnitine [mitochondrion] + L-Carnitine [cytoplasm] | several | - | - | -
Fatty acid transport,C16:3(6Z,9Z,12Z) (Plastid to cytosol) | (6Z,9Z,12Z)-hexadecatrienoate (C16:3) [chloroplast] => (6Z,9Z,12Z)-hexadecatrienoate (C16:3) [cytoplasm] | several | - | - | -